3',4',7,8-tetrahydroxyflavone + S-adenosyl-L-methionine = 3',4,7-trihydroxy-8-methoxyflavone + S-adenosyl-L-homocysteine + H(+)
Rhea reaction RHEA:73503

Left side:
- 3',4',7,8-tetrahydroxyflavone [3',4',8-trihydroxyflavone-7-olate]: CHEBI:192774; formula C15H9O6, charge -1; SMILES O=c1cc(-c2ccc(O)c(O)c2)oc2c(O)c([O-])ccc12
- S-adenosyl-L-methionine [S-adenosyl-L-methionine zwitterion]: CHEBI:59789; formula C15H23N6O5S, charge 1; SMILES C[S+](CC[C@H]([NH3+])C(=O)[O-])C[C@H]1O[C@@H](n2cnc3c(N)ncnc32)[C@H](O)[C@@H]1O
Right side:
- 3',4,7-trihydroxy-8-methoxyflavone [3',4-dihydroxy-8-methoxyflavone-7-olate]: CHEBI:192826; formula C16H11O6, charge -1; SMILES COc1c([O-])ccc2c(=O)cc(-c3ccc(O)c(O)c3)oc12
- S-adenosyl-L-homocysteine [S-adenosyl-L-homocysteine zwitterion]: CHEBI:57856; formula C14H20N6O5S, charge 0; SMILES Nc1ncnc2c1ncn2[C@@H]1O[C@H](CSCC[C@H]([NH3+])C(=O)[O-])[C@@H](O)[C@H]1O
- H(+) [hydron]: CHEBI:15378; formula H, charge 1; SMILES [H+]
Reaction SMILES (left to right): O=C1C=C(C2=CC=C(O)C(O)=C2)OC2=C(O)C([O-])=CC=C12.C[S+](CC[C@H]([NH3+])C(=O)[O-])C[C@H]1O[C@@H](N2C=NC3=C2N=CN=C3N)[C@H](O)[C@@H]1O>>COC1=C2OC(C3=CC(O)=C(O)C=C3)=CC(=O)C2=CC=C1[O-].NC1=NC=NC2=C1N=CN2[C@@H]1O[C@H](CSCC[C@H]([NH3+])C(=O)[O-])[C@@H](O)[C@H]1O.[H+]
Status: approved, chemically balanced.
Specific form of: an 8-hydroxyflavone + S-adenosyl-L-methionine = an 8-methoxyflavone + S-adenosyl-L-homocysteine + H(+) (RHEA:73495)

Enzymes curated in Swiss-Prot (2 proteins, 1 organisms):
- Ocimum basilicum (Sweet basil): PFOMT-1, Cation-dependent phenylpropanoid and flavonoid 8-O-methyltransferase 1 (S5DQS6; physiological direction left-to-right; experimental; PMID:23747095); F8OMT-1, Flavonoid 8-O-methyltransferase 1 (S5DWK8; physiological direction left-to-right; experimental; PMID:23747095)

Literature: PMID:23747095
